POL II holo-elongation (RNA polymerase IIholo- elongation complex)
Signalling relations curated in SPIKE. Organism: Homo sapiens.
The purified factor can exist in two forms: a six-subunit complex, holo-Elongator, which has histone acetyltransferase activity directed against histone H3 and H4,

Complex with members: ELP3, SUPT16H, SSRP1